Reaction: NADH + 2 H(+) + (E)-sinapate = (E)-sinapaldehyde + NAD(+) + H2O
Mass and charge balanced.

The same reaction in each source database:
- KEGG: Sinapoyl aldehyde + NAD+ + H2O <=> Sinapate + NADH + H+
- ModelSEED: H2O + NAD + Sinapaldehyde = NADH + 2 H+ + Sinapate

Names: sinapoyl aldehyde:NAD oxidoreductase; R07441; coniferyl-aldehyde dehydrogenase
EC numbers: 1.2.1.68 (coniferyl-aldehyde dehydrogenase)
Source identifiers: KEGG R07441, ModelSEED rxn05142
MetaNetX MNXR111076
